Pathway figure: Metabolic potential
Paper: Comparative genome analysis identifies two large deletions in the genome of highly-passaged attenuated Streptococcus agalactiae strain YM001 compared to the parental pathogenic strain HN016. Rui Wang, et al. BMC Genomics. 2015;16:897. PMC4634907, Fig. 2

Caption: Metabolic potential. The metabolic pathways of S. agalactiae strains HN016 and YM001 were mapped and analyzed using KEGG Pathway Database. Those pathways, containing mutations affected metabolic-related genes, are shown in thick black line
